L-isoleucine biosynthesis in Synechococcus sp. (strain JA-3-3Ab) (Cyanobacteria bacterium Yellowstone A-Prime)

Class: Amino-acid biosynthesis

Sub-pathway: L-isoleucine from 2-oxobutanoate
Step 2 of 4: Ketol-acid reductoisomerase (NADP(+)), gene ilvC (CYA_0246), UniProt Q2JXL2, EC 1.1.1.86
  (2R)-2,3-dihydroxy-3-methylbutanoate + NADP(+) = (2S)-2-acetolactate + NADPH + H(+) [RHEA:22068]
  (2R,3R)-2,3-dihydroxy-3-methylpentanoate + NADP(+) = (S)-2-ethyl-2-hydroxy-3-oxobutanoate + NADPH + H(+) [RHEA:13493]
  Cofactors: Mg(2+)
  Evidence for the pathway: by sequence model
Step 3 of 4: Dihydroxy-acid dehydratase, gene ilvD (CYA_1697), UniProt Q2JTX6, EC 4.2.1.9
  (2R)-2,3-dihydroxy-3-methylbutanoate => 3-methyl-2-oxobutanoate + H2O [RHEA:24809]
  (2R,3R)-2,3-dihydroxy-3-methylpentanoate => (S)-3-methyl-2-oxopentanoate + H2O [RHEA:27694]
  Cofactors: [2Fe-2S] cluster, Mg(2+)
  Evidence for the pathway: by sequence model
